MAFA (MAF bZIP transcription factor A)
Homo sapiens, CollecTRI

Content: signed transcription factor to target gene interactions collected from curated and text-mined resources

Activated targets (8):
- DDIT3 (DNA damage inducible transcript 3): ExTRI, GEREDB; PMID 19029092
- GLP1R (glucagon like peptide 1 receptor): ExTRI, SIGNOR; PMID 17149590
- INS (insulin): ExTRI, NTNU curated, Pavlidis2021, TRRUST; PMID 12368292, 12917329, 14680841, 14765989, 14973194, 15650027, 15664997, 15664999, 15665000, 15862113, 15923615, 15944145 and 39 more
- NKX6-1 (NK6 homeobox 1): SIGNOR; PMID 17149590
- PC (pyruvate carboxylase): ExTRI, SIGNOR, TRRUST; PMID 17149590
- PCSK1 (proprotein convertase subtilisin/kexin type 1): ExTRI, SIGNOR; PMID 17149590
- PDX1 (pancreatic and duodenal homeobox 1): ExTRI, GEREDB, SIGNOR; PMID 17149590, 17259388, 18522939, 23863625
- SLC2A2 (solute carrier family 2 member 2): ExTRI, SIGNOR; PMID 17149590

Targets with no sign in the literature, counted as activated by default (16):
- CASP1 (caspase 1): ExTRI; PMID 8584024
- CDK4 (cyclin dependent kinase 4): ExTRI; PMID 21521872
- CRYAA (crystallin alpha A): ExTRI; PMID 20718938
- CRYAB (crystallin alpha B): ExTRI, NTNU curated; PMID 15020706
- CRYBA1 (crystallin beta A1): ExTRI; PMID 23978599
- G6PC2 (glucose-6-phosphatase catalytic subunit 2): ExTRI, Pavlidis2021; PMID 18753309
- GCG (glucagon): ExTRI; PMID 18515495, 19785038
- GSR (glutathione-disulfide reductase): ExTRI; PMID 23737644
- IL1B (interleukin 1 beta): ExTRI; PMID 20424162
- INS-IGF2 (INS-IGF2 readthrough): ExTRI; PMID 22403172
- MAFA (MAF bZIP transcription factor A): ExTRI; PMID 21193557
- NEUROD1 (neuronal differentiation 1): ExTRI; PMID 17510498
- NQO1 (NAD(P)H quinone dehydrogenase 1): ExTRI; PMID 11416124
- SPARC (secreted protein acidic and cysteine rich): ExTRI; PMID 11042689
- SYTL4 (synaptotagmin like 4): ExTRI; PMID 16890542
- TNF (tumor necrosis factor): ExTRI; PMID 21059644
